MNXR115110: N-acetyllactosaminide beta-1,3-N-acetylglucosaminyltransferase

Reaction: UDP + a neolactoside IV(3)-beta-GlcNAc-nLc4Cer(d18:1(4E)) = UDP-N-acetyl-alpha-D-glucosamine + a neolactoside nLc4Cer(d18:1(4E))
Not balanced or not checked.
Compounds:
- UDP (MNXM1102128; chebi:58223), C9H11N2O12P2, charge -3, SMILES O=C1C=CN([C@@H]2O[C@H](COP(=O)([O-])OP(=O)([O-])[O-])[C@@H](O)[C@H]2O)C(=O)N1
- a neolactoside IV(3)-beta-GlcNAc-nLc4Cer(d18:1(4E)) (MNXM164477; chebi:142448), C53H92N3O28*, charge 0, SMILES [*]C(=O)N[C@@H](CO[C@@H]1O[C@H](CO)[C@@H](O[C@@H]2O[C@H](CO)[C@H](O)[C@H](O[C@@H]3O[C@H](CO)[C@@H](O[C@@H]4O[C@H](CO)[C@H](O)[C@H](O[C@@H]5O[C@H](CO)[C@@H](O)[C@H](O)[C@H]5NC(C)=O)[C@H]4O)[C@H](O)[C@H]3NC(C)=O)[C@H]2O)[C@H](O)[C@H]1O)[C@H](O)/C=C/CCCCCCCCCCCCC
- UDP-N-acetyl-alpha-D-glucosamine (MNXM1104529; chebi:57705), C17H25N3O17P2, charge -2, SMILES CC(=O)N[C@H]1[C@@H](OP(=O)([O-])OP(=O)([O-])OC[C@H]2O[C@@H](N3C=CC(=O)NC3=O)[C@H](O)[C@@H]2O)O[C@H](CO)[C@@H](O)[C@@H]1O
- a neolactoside nLc4Cer(d18:1(4E)) (MNXM729627; chebi:17006), C45H79N2O23*, charge 0, SMILES [*]C(=O)N[C@@H](CO[C@@H]1O[C@H](CO)[C@@H](O[C@@H]2O[C@H](CO)[C@H](O)[C@H](O[C@@H]3O[C@H](CO)[C@@H](O[C@@H]4O[C@H](CO)[C@H](O)[C@H](O)[C@H]4O)[C@H](O)[C@H]3NC(C)=O)[C@H]2O)[C@H](O)[C@H]1O)[C@H](O)/C=C/CCCCCCCCCCCCC
EC numbers: 2.4.1.149 (N-acetyllactosaminide beta-1,3-N-acetylglucosaminyltransferase)

The same reaction in each source database:
- MetaCyc 2.4.1.163-RXN: UDP-N-acetyl-alpha-D-glucosamine + a neolactotetraosylceramide => a neolactopentaosylceramide + UDP + H+
- Rhea 23004: a neolactoside nLc4Cer(d18:1(4E)) + UDP-N-acetyl-alpha-D-glucosamine = a neolactoside IV(3)-beta-GlcNAc-nLc4Cer(d18:1(4E)) + UDP + H(+)
